Pathway: AMP biosynthesis via salvage pathway
Organism: Bordetella pertussis (strain ATCC 9797 / DSM 5571 / CCUG 30873 / LMG 14455 / NCTC 10739 / 18323)

Class: Purine metabolism

Sub-pathway: AMP from ADP
Step 1 of 1: Adenylate kinase, gene adk (BN118_0657), UniProt J7RC67, EC 2.7.4.3
  AMP + ATP = 2 ADP [RHEA:12973] PMID:8281944
  Location: Cytoplasm
  Evidence for the pathway: by sequence model
